NN-dimethyl-terminal-XPK (cpd27659) in ModelSEED biochemistry

formula C16H30N4O3R2, charge 2; SMILES *C[C@@H](C(=O)N1CCC[C@H]1C(=O)N[C@@H](CCCC[NH3+])C(*)=O)[NH+](C)C

Synonyms: an N terminal N,N-dimethyl-(A/S)PK-[protein]; an N terminal dimethyl-XPK-[protein]

MetaCyc NN-dimethyl-terminal-XPK

Formed in:
- S-Adenosyl-L-methionine + N-methyl-terminal-XPK <=> S-Adenosyl-homocysteine + H+ + NN-dimethyl-terminal-XPK (rxn23230, EC 2.1.1.-)
Consumed in:
- S-Adenosyl-L-methionine + NN-dimethyl-terminal-XPK <=> S-Adenosyl-homocysteine + H+ + NNN-trimethyl-terminal-XPK (rxn23480, EC 2.1.1.-)